# KEAP1-SQSTM1 complex

Organism: Homo sapiens
Source: CORUM
Cell line: SKOV3 cells (ovarian adenocarcinoma cells)
Purification: coimmunoprecipitation; fluorescence microscopy
Reference: PMID 32047536

The autophagy-adaptor protein SQSTM1 (p62) is assembled on selective autophagic cargos such as ubiquitinated organelles and subsequently phosphorylated in an mTORC1-dependent manner. Phosphorylation of SQSTM1 markedly increases SQSTM1’s binding affinity for Keap1, an adaptor of the Cul3-ubiquitin E3 ligase complex responsible for degrading Nrf2. Thus, SQSTM1 phosphorylation induces expression of cytoprotective Nrf2 targets (24011591).

Subunits (2):
- SQSTM1 (sequestosome 1): Sequestosome-1
- KEAP1 (kelch like ECH associated protein 1): Kelch-like ECH-associated protein 1

Synonyms: KEAP1-p62 complex
Functions: inflammatory response; regulation of innate immune response
Disease: Results of the study suggest that overexpressed SQSTM1 (p62) may protect cells from oxidative damage caused by vitamin K3 through activating Keap1/Nrf2 signaling in ovarian cancer.
Drugs: We have not found any information about the effect of DMF on the KEAP1-SQSTM1 complex.
